fatty acid elongation -- saturated (MetaCyc pathway; reactions matched in BKMS-react)

1. a (3R)-3-hydroxyacyl-[acyl-carrier protein] + NADP+ = a 3-oxoacyl-[acyl-carrier protein] + NADPH + H+
   enzyme:  (EC 1.1.1); 3-oxoacyl-[acyl-carrier-protein] reductase (EC 1.1.1.100) [Homo sapiens CBR4, FASN; Mus musculus Cbr4, Fasn; Saccharomyces cerevisiae S288C OAR1, FAS2; Escherichia coli K-12 fabG; Arabidopsis thaliana At1g24360; Bacillus subtilis subsp. subtilis str. 168 fabG]
   note: general reaction (see R04533, R04534, R04536, R04543, R04566, R04953, R04964 and R07763); natural substrates, generic, protein
   ids: KEGG R02767; MetaCyc 3-OXOACYL-ACP-REDUCT-RXN; BRENDA BR29166
2. (3R)-3-Hydroxyacyl-[acyl-carrier protein] <=> trans-2,3-Dehydroacyl-[acyl-carrier protein] + H2O
   enzyme:  (EC 4.2.1); 3-hydroxyacyl-[acyl-carrier-protein] dehydratase (EC 4.2.1.59) [Homo sapiens FASN, HTD2; Mus musculus Fasn; Saccharomyces cerevisiae S288C FAS1; Escherichia coli K-12 fabA, fabZ; Arabidopsis thaliana MTHD; Bacillus subtilis subsp. subtilis str. 168 fabZ]
   note: natural substrates, generic, protein
   ids: MetaCyc 3-HYDROXYDECANOYL-ACP-DEHYDR-RXN
3. 2,3,4-saturated fatty acyl-[acp] + malonyl-[acp] + H+ = 3-oxoacyl-[acp] + CO2 + soluble [acyl-carrier protein]
   enzyme: beta-ketoacyl-[acyl-carrier-protein] synthase II (EC 2.3.1.179) [Escherichia coli K-12 fabF; Bacillus subtilis subsp. subtilis str. 168 fabF]; beta-ketoacyl-[acyl-carrier-protein] synthase I (EC 2.3.1.41) [Homo sapiens FASN, OXSM; Mus musculus Fasn, Oxsm; Saccharomyces cerevisiae S288C CEM1, FAS2; Escherichia coli K-12 fabB; Arabidopsis thaliana KAS1, KAS2, KAS]
   note: natural substrates, generic, protein
   ids: MetaCyc 3-OXOACYL-ACP-SYNTH-RXN
4. 2,3,4-saturated fatty acyl-[acp] + NAD+ = trans-2-enoyl-[acyl-carrier protein] + NADH + H+
   enzyme: enoyl-[acyl-carrier-protein] reductase (NADH) (EC 1.3.1.9) [Saccharomyces cerevisiae S288C FAS1; Escherichia coli K-12 fabI; Arabidopsis thaliana MOD1; Bacillus subtilis subsp. subtilis str. 168 fabI]
   note: natural substrates, generic, protein
   ids: MetaCyc ENOYL-ACP-REDUCT-NADH-RXN
5. 2,3,4-saturated fatty acyl-[acp] + NADP+ = NADPH + trans-2-enoyl-[acyl-carrier protein] + H+
   enzyme: enoyl-[acyl-carrier-protein] reductase (NADPH, Si-specific) (EC 1.3.1.10); enoyl-[acyl-carrier-protein] reductase (NADPH) (EC 1.3.1.104) [Homo sapiens MECR; Mus musculus Mecr; Saccharomyces cerevisiae S288C ETR1; Arabidopsis thaliana At3g45770; Bacillus subtilis subsp. subtilis str. 168 fabL]; enoyl-[acyl-carrier-protein] reductase (NADPH, Re-specific) (EC 1.3.1.39) [Homo sapiens FASN; Mus musculus Fasn]
   note: natural substrates, generic, protein
   ids: MetaCyc ENOYL-ACP-REDUCT-NADPH-RXN
Gene names in square brackets are Swiss-Prot proteins with that EC number.